Selenocysteinyl-tRNA(Sec) biosynthesis in Thermobifida fusca (strain YX)

Class: Aminoacyl-tRNA biosynthesis

Sub-pathway: L-seryl-tRNA(Sec) from L-serine and tRNA(Sec)
Step 1 of 1: Serine--tRNA ligase, gene serS (Tfu_0031), UniProt Q47TZ5, EC 6.1.1.11
  tRNA(Ser) + L-serine + ATP = L-seryl-tRNA(Ser) + AMP + diphosphate + H(+) [RHEA:12292]
  tRNA(Sec) + L-serine + ATP = L-seryl-tRNA(Sec) + AMP + diphosphate + H(+) [RHEA:42580]
  Location: Cytoplasm
  Function: Catalyzes the attachment of serine to tRNA(Ser). Is also able to aminoacylate tRNA(Sec) with serine, to form the misacylated tRNA L-seryl-tRNA(Sec), which will be further converted into selenocysteinyl-tRNA(Sec).
  Evidence for the pathway: by sequence model
